Reaction: Protein (MNXM733324) = L-Leucyl-tRNA (MNXM739507)
Not balanced or not checked.
Compounds:
- Protein (MNXM733324; seedM:cpd11463)
- L-Leucyl-tRNA (MNXM739507; seedM:cpd12003)

The same reaction in each source database:
- ModelSEED: Protein = L-Leucyl-tRNA

Names: R00166

Source identifiers: ModelSEED rxn05784
MetaNetX MNXR146873
